Complex: CST complex
Species: Homo sapiens
Database: CORUM
Functions: telomere maintenance; single-stranded DNA binding
Purification: two hybrid; coimmunoprecipitation
Reference: PMID 19854130

Subunits (3):
- CTC1 (CST telomere replication complex component 1): CST complex subunit CTC1
- TEN1 (TEN1 subunit of CST complex): CST complex subunit TEN1
- STN1 (STN1 subunit of CST complex): CST complex subunit STN1
